Reaction: H2O + Benzyloxycarbonyl-Gly-Leu-Gly-D-Ala <-> Benzyloxycarbonyl-Gly + Leu-Gly-D-Ala (SABIO-RK)
MetaNetX Reaction: MNXR132390

Bacillus thermoproteolyticus: thermolysin (EC 3.4.24.27), npr (P00800). Source: Thermolysin: kinetic study with oligopeptides (PMID 4993757).
  - H2O + Benzyloxycarbonyl-Gly-Leu-Gly-D-Ala => Benzyloxycarbonyl-Gly + Leu-Gly-D-Ala; rate law Michaelis-Menten; pH 7, 40 °C; concentration(unknown compound) 0.0004 mg/ml, kcat/Km(Benzyloxycarbonyl-Gly-Leu-Gly-D-Ala) 1900 M^-1 s^-1, kcat 25 s^-1, concentration(Benzyloxycarbonyl-Gly-Leu-Gly-D-Ala) 0 to 0.025 M, Km(Benzyloxycarbonyl-Gly-Leu-Gly-D-Ala) 0.0134 M